Predicted d-galactose network in Y. pestis
Structure and Function of the d-Galactose Network in Enterobacteria. Zsolt Csiszovszki, et al. mBio. 2011 Jul-Aug;2(4):e00053-11. PMC3119520, F7

Predicted d-galactose network in Y. pestis. Vast grey arrows show major metabolic flows (Leloir pathway). Grey ellipses designate intracellular d-galactose and galactoside pools containing α- and β-d-galactose anomers. Red lines indicate transcriptional regulation. The blue line indicates Spot42 RNA-mediated translational control. Other enhancements and inhibitions are indicated by green lines.

Automatic matches of the figure's words to Homo sapiens gene names (unchecked): SPR, GALT, GALE
